Relations of Homo sapiens MITD1 in Comparative Toxicogenomics Database, through Pathway Commons

MITD1 is affected by 2,3,7,8-tetrachlorodibenzodioxine [PMID 17101203]; 2-methylcholine [PMID 21179406]; N(alpha)-methyl-L-tryptophan [PMID 31054353]; cyclosporin A [PMID 20106945, 25562108]; dicrotophos [PMID 28302478]; ethanol [PMID 29432896]; hydrogen peroxide [PMID 20044591]; methyl methanesulfonate [PMID 23649840]; methylparaben [PMID 31745603]; paracetamol [PMID 21420995]; quercetin [PMID 21632981]; sunitinib [PMID 31533062]; urethane [PMID 28818685].